unm_swuv9b (ZFIN:ZDB-GENE-150729-9)
Organism: Danio rerio
Type: Gene Ontology causal activity model

Annotated activities:
- ZDB-GENE-150729-9 acts causally upstream of or within liver development [PMID 25824031]
- ZDB-GENE-150729-9 acts causally upstream of or within digestive tract development [PMID 25824031]